Possible Homo sapiens genes, matched automatically to the figure's text: EGR1, LGALS1, TGM2, NR4A1, PLEKHF1, ATF3, FOSB, BCL2, TRIM39, NFATC3

Caption: The potential effects of HIIT exercise on ell death in hypertensive cortex condition with high fat diet. Hypothetical pathway underlying HIIT-mediated modulation of cortical pathology in HFD hypertensive rats. Genes upregulated ↑, genes downregulated ↓, genes’ regulation not confirmed ??, dark yellow = cell-death-related genes, ?? = requires further investigation
Paper: Transcriptomic Analysis of High-Intensity Interval Training in High-Fat-Diet-Induced Spontaneous Hypertensive Rats’ Brains. Arslan Sadiq, et al. Int J Mol Sci. 2026 Jan;27(1). PMC12785774, F4
Pathway figure: Potential effects of HIIT exercise on ell death in hypertensive cortex condition with high fat diet
